RHEA:57852: a pyrimidine 2'-deoxyribonucleoside 5'-phosphate + H2O = a pyrimidine nucleobase + 2-deoxy-D-ribose 5-phosphate

Left side:
- a pyrimidine 2'-deoxyribonucleoside 5'-phosphate [pyrimidine 2'-deoxyribonucleoside 5'-phosphate(2−)]: CHEBI:142209; formula C9H8N2O6PR4, charge -2; SMILES *C1=NC(=*)N([C@H]2C[C@H](O)[C@@H](COP(=O)([O-])[O-])O2)C(*)=C1*
- H2O [water]: CHEBI:15377; formula H2O, charge 0; SMILES O
Right side:
- a pyrimidine nucleobase [pyrimidine nucleobase]: CHEBI:26432; formula C4HN2R4, charge 0; SMILES *C1=NC(=*)NC(*)=C1*
- 2-deoxy-D-ribose 5-phosphate [2-deoxy-D-ribofuranose 5-phosphate(2−)]: CHEBI:62877; formula C5H9O7P, charge -2; SMILES O=P([O-])([O-])OC[C@H]1OC(O)C[C@@H]1O
Reaction SMILES (left to right): *C1=NC(=*)N([C@H]2C[C@H](O)[C@@H](COP(=O)([O-])[O-])O2)C(*)=C1*.[H]O[H]>>*C1=NC(=*)NC(*)=C1*.O=P([O-])([O-])OC[C@H]1OC(O)C[C@@H]1O
Status: approved, chemically balanced.
General form of 2 reaction(s):
- dTMP + H2O = 2-deoxy-D-ribose 5-phosphate + thymine (RHEA:52712)
- 5-hydroxymethyl-dUMP + H2O = 5-hydroxymethyluracil + 2-deoxy-D-ribose 5-phosphate (RHEA:77099)

Enzymes curated in Swiss-Prot (9 proteins, 9 organisms):
- Methanococcoides burtonii (strain DSM 6242 / NBRC 107633 / OCM 468 / ACE-M): Mbur_1862, Putative 2'-deoxynucleoside 5'-phosphate N-hydrolase 1 (Q12UY1; by sequence model)
- Methanosarcina acetivorans (strain ATCC 35395 / DSM 2834 / JCM 12185 / C2A): MA_0537, Putative 2'-deoxynucleoside 5'-phosphate N-hydrolase 1 (Q8TTA0; by sequence model)
- Methanosarcina barkeri (strain Fusaro / DSM 804): Mbar_A1510, Putative 2'-deoxynucleoside 5'-phosphate N-hydrolase 1 (Q46CC9; by sequence model)
- Methanosarcina mazei (strain ATCC BAA-159 / DSM 3647 / Goe1 / Go1 / JCM 11833 / OCM 88) (Methanosarcina frisia): MM_1699, Putative 2'-deoxynucleoside 5'-phosphate N-hydrolase 1 (Q8PW97; by sequence model)
- Nematostella vectensis (Starlet sea anemone): v1g160099, Putative 2'-deoxynucleoside 5'-phosphate N-hydrolase 1 (A7RLE5; by sequence model)
- Syntrophotalea carbinolica (strain DSM 2380 / NBRC 103641 / GraBd1) (Pelobacter carbinolicus): Pcar_0779, Putative 2'-deoxynucleoside 5'-phosphate N-hydrolase 1 (Q3A6G9; by sequence model)
- Tetrahymena thermophila (strain SB210): TTHERM_00864850, Putative 2'-deoxynucleoside 5'-phosphate N-hydrolase 1 (Q24FH8; by sequence model)
- Thermofilum pendens (strain DSM 2475 / Hrk 5): Tpen_0017, Putative 2'-deoxynucleoside 5'-phosphate N-hydrolase 1 (A1RW47; by sequence model)
- Trichoplax adhaerens (Trichoplax reptans): TRIADDRAFT_32238, Putative 2'-deoxynucleoside 5'-phosphate N-hydrolase 1 (B3SAE4; by sequence model)

Literature: PMID:17234634, PMID:19720067, PMID:19822152, PMID:20962348
